afg1lb (ZFIN:ZDB-GENE-041014-178)
GO-CAM causal activity model. Organism: Danio rerio.

Annotated activities:
- afg1lb acts causally upstream of or within cilium movement [mutant phenotype: PMID 25139857]
Other statements:
- afg1lb (located in cytoplasm) [direct assay: PMID 25139857]
- afg1lb (located in nucleus) [direct assay: PMID 25139857]